CP (ceruloplasmin (ferroxidase))
Signalling relations curated in SPIKE. Organism: Homo sapiens.

Upstream: HIF1A/ARNT regulates (effect not stated) CP by transcription regulation [Mukhopadhyay 2000, PMID 10777486]
Upstream: HIF-1 activates (+) CP by transcription regulation [Hirota 2002, PMID 14517667]